# Sitaxentan Drug Metabolism Action Pathway (PW145697)

Organism: Homo sapiens
Category: Drug Action

## Compounds and other labels in the diagram
Sitaxentan